Organism: Shewanella piezotolerans (strain WP3 / JCM 13877)

Sub-pathway: dUMP from dCTP (dUTP route)
Step 2 of 2: Deoxyuridine 5'-triphosphate nucleotidohydrolase, gene dut (swp_2201), UniProt B8CM27, EC 3.6.1.23
  dUTP + H2O = dUMP + diphosphate + H(+) [RHEA:10248]
  Cofactors: Mg(2+)
  Evidence for the pathway: by sequence model

Pathway: dUMP biosynthesis (pyrimidine metabolism) in Shewanella piezotolerans (strain WP3 / JCM 13877).
